Text mining of the figure suggests these Homo sapiens genes: ATM, ATR, E2F1

Caption: E2F1 can either promote either DNA repair or apoptosis in response to DNA damage, which should exert opposing effects on cell survival.
Paper: Variation in DNA damage response pathway activity: Focus on intermediate phenotype instead of genetic polymorphisms. Diana van Heemst. Cell Cycle. 2011 Jun 1;10(11):1714-1718. PMC3233485, F1
Pathway figure: E2F1 can either promote either DNA repair or apoptosis in response to DNA damage, which should exert opposing effects on cell survival
